A drug

Properties:
Component: Omeprazole, Clarithromycin, (Amoxicillin hydrate | Amoxicillin)

Efficacy:
Antibacterial

Diseases:
Helicobacter pylori infection

Metabolism:
Enzyme: CYP2C19, CYP3A4

Interactions:
CYP inhibition: CYP3A4
Transporter inhibition: ABCB1

Class:
Metabolizing enzyme substrate
DG01639  CYP2C19 substrate
DG01633  CYP3A/CYP3A4 substrate
DG02913  CYP3A4 substrate
Metabolizing enzyme inhibitor
DG02852  CYP3A/CYP3A4 inhibitor
DG01522  CYP3A4 inhibitor
Transporter inhibitor
DG01622  ABCB1 inhibitor

This drug is Omeprazole, clarithromycin and amoxicillin.
KEGG drug D10246
Also called: Omeclamox-pak (TN)

Classification:
Anatomical Therapeutic Chemical (ATC) classification > A ALIMENTARY TRACT AND METABOLISM > A02 DRUGS FOR ACID RELATED DISORDERS > A02B DRUGS FOR PEPTIC ULCER AND GASTRO-OESOPHAGEAL REFLUX DISEASE (GORD) > A02BD Combinations for eradication of Helicobacter pylori > A02BD05 Omeprazole, amoxicillin and clarithromycin
USP drug classification > Gastrointestinal Agents > Gastrointestinal Agents, Other > Amoxicillin/ Clarithromycin/ Omeprazole
Drug groups > Metabolizing enzyme substrate > DG01639  CYP2C19 substrate
Drug groups > Metabolizing enzyme substrate > DG01633  CYP3A/CYP3A4 substrate > DG02913  CYP3A4 substrate
Drug groups > Metabolizing enzyme inhibitor > DG02852  CYP3A/CYP3A4 inhibitor > DG01522  CYP3A4 inhibitor
Drug groups > Transporter inhibitor > DG01622  ABCB1 inhibitor
Antimicrobials > Antibacterials > Cell wall biosynthesis inhibitor, beta-lactam > Combination for eradication of H. pylori
Drug metabolizing enzymes and transporters [br08309.html] > Drug metabolizing enzymes
Drug metabolizing enzymes and transporters [br08309.html] > Drug transporters

Comment:
Omeprazole is metabolized by CYP2C19 with some contribution from CYP3A4.
Clarithromycin is an inhibitor and a substrate of CYP3A4, and it is an inhibitor of P-gp.
ATC code: A02BD05

Cross-references:
PubChem: 163312277
